An enzyme

Reaction:
ATP + UMP = ADP + UDP

Reactions in KEGG:
ATP + UMP <=> ADP + UDP (R00158)

Substrates:
ATP; UMP

Products:
ADP; UDP

Pathways:
Pyrimidine metabolism (map00240)
Metabolic pathways (map01100)

Name of this enzyme: UMP kinase
EC 2.7.4.22
Class: Transferases > Transferring phosphorus-containing groups > Phosphotransferases with a phosphate group as acceptor
Systematic name: ATP:UMP phosphotransferase
Also called: uridylate kinase; UMPK; uridine monophosphate kinase; PyrH; UMP-kinase; SmbA

Comment:
This enzyme is strictly specific for UMP as substrate and is used by prokaryotes in the de novo synthesis of pyrimidines, in contrast to eukaryotes, which use the dual-specificity enzyme UMP/CMP kinase (EC 2.7.4.14) for the same purpose [2]. This enzyme is the subject of feedback regulation, being inhibited by UTP and activated by GTP [1].

Orthologs:
uridylate kinase (pyrH, K09903): Arabidopsis AT3G18680; E. coli pyrH

History:
EC 2.7.4.22 created 2006

References:
Serina L et al. Escherichia coli UMP-kinase, a member of the aspartokinase family, is a hexamer regulated by guanine nucleotides and UTP. Biochemistry 34:5066-74 (1995) PMID:7711027
Marco-Marin C et al. The crystal structure of Pyrococcus furiosus UMP kinase provides insight into catalysis and regulation in microbial pyrimidine nucleotide biosynthesis. J Mol Biol 352:438-54 (2005) PMID:16095620
